MNXR130414: medium-chain acyl-CoA dehydrogenase

Reaction: Reduced acceptor + 2,3-Dehydromethylglutaryl-CoA = Methylglutaryl-CoA + Acceptor
Not balanced or not checked.
Compounds:
- Reduced acceptor (MNXM1102420; sabiorkM:3063)
- 2,3-Dehydromethylglutaryl-CoA (MNXM165589; sabiorkM:26404)
- Methylglutaryl-CoA (MNXM168354; sabiorkM:26405), C27H44N7O19P3S, charge 0, SMILES COC(=O)CCCC(=O)SCCN=C(O)CCN=C(O)[C@H](O)C(C)(C)COP(=O)(O)OP(=O)(O)OC[C@H]1O[C@@H](N2C=NC3=C(N)N=CN=C32)[C@H](O)[C@@H]1OP(=O)(O)O
- Acceptor (MNXM8975; keggC:C00028)
EC numbers: 1.3.8.7 (medium-chain acyl-CoA dehydrogenase)

The same reaction in each source database:
- SABIO-RK 11324: Acceptor + Methylglutaryl-CoA = Reduced acceptor + 2,3-Dehydromethylglutaryl-CoA
